Erythropoietin (EPO)
Organism: Homo sapiens

Receptors in cell-cell communication lists:
1. EPOR (Erythropoietin receptor): listed by Kirouac 2010